Relations of Homo sapiens MTHFS in Recon X, through Pathway Commons
The pairs below are inferred automatically from reactions and complexes. Any citations are for those, not for the pair itself.

MTHFS catalyses a step that follows the step catalysed by PNP [PMID 3023765, 6087295, 9305963, 11278417, 12849978, 14706628]; RBKS [PMID 3023765, 9693094]; SLC19A1 [PMID 11375437, 12764149, 14770311]; TYMP [PMID 718961, 3023765, 7028324, 9693094]; UPP2 [PMID 3023765, 6087295, 9305963, 11278417, 12849978].
MTHFS catalyses a step that precedes the step catalysed by MTHFD1 [PMID 1881876, 2786332, 3053686, 3801490, 3871768, 8522195 and 1 more]; MTHFD2L [PMID 2786332, 12764149]; PNP [PMID 3023765, 6087295, 9305963, 11278417, 12849978, 14706628]; TYMP [PMID 718961, 3023765, 7028324, 9693094]; UPP2 [PMID 3023765, 6087295, 9305963, 11278417, 12849978].
MTHFS controls consumption of (6S)-5-formyltetrahydrofolate(2-) [PMID 12764149]; 2-deoxy-D-ribofuranose 1-phosphate(2-) [PMID 3023765]; 2-deoxy-D-ribose 5-phosphate(2-) [PMID 3023765].
MTHFS controls production of (6R)-5,10-methenyltetrahydrofolate [PMID 12764149]; 2-deoxy-D-ribofuranose 1-phosphate(2-) [PMID 3023765]; 2-deoxy-D-ribose 5-phosphate(2-) [PMID 3023765].